Enzyme: 2'-acyl-2-O-sulfo-trehalose (hydroxy)phthioceranyltransferase
EC 2.3.1.283
Class: Transferases > Acyltransferases > Transferring groups other than aminoacyl groups
Systematic name: (hydroxy)phthioceranyl-[(hydroxy)phthioceranic acid synthase]:2'-acyl-2-O-sulfo-alpha,alpha-trehalose 3'-(hydroxy)phthioceranyltransferase
Also called: papA1 (gene name)

## Reaction
  a (hydroxy)phthioceranyl-[(hydroxy)phthioceranic acid synthase] + 2'-palmitoyl/stearoyl-2-O-sulfo-alpha,alpha-trehalose = a 3'-(hydroxy)phthioceranyl-2'-palmitoyl/stearoyl-2-O-sulfo-alpha,alpha-trehalose + holo-[(hydroxy)phthioceranic acid synthase]

## Substrates
  (hydroxy)phthioceranyl-[(hydroxy)phthioceranic acid synthase]; 2'-palmitoyl/stearoyl-2-O-sulfo-alpha,alpha-trehalose

## Products
  3'-(hydroxy)phthioceranyl-2'-palmitoyl/stearoyl-2-O-sulfo-alpha,alpha-trehalose; holo-[(hydroxy)phthioceranic acid synthase]

## Comment
  This mycobacterial enzyme catalyses the acylation of 2'-palmitoyl/stearoyl-2-O-sulfo-alpha,alpha-trehalose at the 3' position by a (hydroxy)phthioceranoyl group during the biosynthesis of mycobacterial sulfolipids.

## Orthologs
  2'-acyl-2-O-sulfo-trehalose (hydroxy)phthioceranyltransferase (papA1, K23415)

## History
  EC 2.3.1.283 created 2019

## References
  Bhatt K et al. Two polyketide-synthase-associated acyltransferases are required for sulfolipid biosynthesis in Mycobacterium tuberculosis. Microbiology 153:513-20 (2007) PMID:17259623
  Kumar P et al. PapA1 and PapA2 are acyltransferases essential for the biosynthesis of the Mycobacterium tuberculosis virulence factor sulfolipid-1. Proc Natl Acad Sci U S A 104:11221-6 (2007) PMID:17592143
